One subsystem of OptFlux repository model iLB1027, a genome-scale metabolic model of an organism that the file does not name: 3 reactions and 1 gene.
The model file names no subsystems; reactions are grouped by the subsystem or pathway that their identifiers have in BiGG, VMH, KEGG or MetaCyc, so a group may be only a fragment of its pathway.

- Biocytin + H2O -> L-Lysine + Biotin in the cytoplasm. Biotinidase (EC 3.5.1.12), no gene assigned.
- H2O + Biocytin -> L-Lysine + Biotin in the mitochondrion. Biotinidase, mitochondria (EC 3.5.1.12), no gene assigned.
- ATP + Biotin + H+ -> Biotinyl-5-AMP + Diphosphate in the mitochondrion. Biotin-[acetyl-CoA-carboxylase] ligase (EC 6.2.1.11, 6.3.4.10, 6.3.4.11), encoded by G_300172.

Subsystem: Biotin metabolism